Polycystic Kidney, Type 1 Autosomal Dominant Disease
Organism: Homo sapiens
Source: DisGeNet, disease

Members (7):
1. ANKS6, BRD4, GANAB, MYC, PKD1, PKD2, PPARG